Caption: Molecular pathway involved in the regulation of seed longevity, vigor and viability during aging
Paper: Pleiotropic SNPs and genes linked to enhanced seed longevity and vigor for climate resilient pearl millet production. Netyam Kannababu, et al. Front Plant Sci. 2026 Mar 31;17(NA). PMC13076119, F10
Pathway figure: Pleiotropic SNPs and genes linked to enhanced seed longevity and vigor for climate resilient pearl millet production
